Pathway figure: HBeAg from HBV stimulated macrophages and activated MAPK pathway
Paper: Negative feedback loop of ERK/CREB/miR‐212‐3p inhibits HBeAg‐induced macrophage activation. Wenjun Chen, et al. J Cell Mol Med. 2020 Sep;24(18):10935-10945. PMC7521245, F6
Possible Homo sapiens genes, matched automatically to the figure's text: MAPK8, MAPK9, MAPK10, MAPK3, MAPK1, IL6, TNF, ATF2, CREB5, CREB3, CREB3L3, ATF1, CREB1, CREM, CREB3L2, CREB3L1, CREB3L4

Caption: HBeAg from HBV stimulated macrophages and activated MAPK pathway. This eventually led to gene transcription and production of IL‐6 and TNF‐α. Both ERK and p38 may activate CREB, while ERK/CREB signalling led to the production of miR‐212‐3p. miR‐212‐3p, in turn, inhibited the production of cytokines by targeting MAPK1 (A)
